# T-box(Thr) regulon

Organism: Clostridium acetobutylicum ATCC 824
Source: RegPrecise 3
Regulator type: RNA regulatory element
Size: 1 genes in 1 operons
Method: comparative genomics reconstruction; positions are relative to the first gene's start codon

Regulated operons:
Operon thrZ
  Element: AATAAAGGCTTTGAA... at -270 (score 122.1)
  thrZ (CAC2362): Threonyl-tRNA synthetase (EC 6.1.1.3)

Biological process: Amino acid metabolism
Effector: Thr-tRNA
Regulator family: RF00230
Regulog: T-box(Thr) - Clostridiaceae
